MNXR111995: R08450

Reaction: O-Methylandrocymbine = N-Formyldemecolcine
Not balanced or not checked.

The same reaction in each source database:
- KEGG R08450: O-Methylandrocymbine <=> N-Formyldemecolcine
- ModelSEED rxn12096 (R08450): O-Methylandrocymbine = N-Formyldemecolcine
